NASP
Organism: Homo sapiens
Identifier: P49321
Protein name: Nuclear autoantigenic sperm protein

Regulation collected from pathway and interaction resources:
1. ATM (Serine-protein kinase ATM) acts on NASP [NetworKIN, SPIKE; PMID 17570479, 17525332]
2. ATR (Serine/threonine-protein kinase ATR) acts on NASP [SPIKE; PMID 18077418]
3. CSNK2A1 (Casein kinase II subunit alpha) inhibits NASP [PhosphoSite, SIGNOR; PMID 29733298]
4. MYC (Myc proto-oncogene protein) activates NASP [SPIKE; PMID 17093053]
5. ULK2 (Serine/threonine-protein kinase ULK2) acts on NASP [HPRD, PhosphoPoint, SPIKE; PMID 16169070]
6. Signalling regulators without a cited paper, each activates NASP: PRKACA, RPS6KA4 [Wang]; PRKCZ [PhosphoNetworks, Wang]
7. AR (Androgen receptor) regulates transcription of NASP [HTRIdb; PMID 20610535]
8. E2F4 (Transcription factor E2F4) induces transcription of NASP [DoRothEA-A, HTRI, HTRIdb, PAZAR, ReMap, DoRothEA confidence A; PMID 11799066]
9. ESR1 (Estrogen receptor) regulates transcription of NASP [HTRIdb; PMID 18414489]
10. hsa-miR-29a-3p targets the mRNA of NASP [miRTarBase; PMID 22080513, 22194605]
11. hsa-miR-29b targets the mRNA of NASP [miRTarBase; PMID 22080513]
12. Phosphorylation at Ser158 by CSNK2A1 [PhosphoSite]
13. Phosphorylation at Ser497 by CSNK2A1 [SIGNOR; PMID 29733298]
14. Binding partners, no direction known: ASF1A [HINT, HuRI; PMID 26496610, 33961781, 34819355]; H3-5 [HuRI, IntAct; PMID 25416956, 32296183]; H3C13 [HPRD, HuRI, IntAct, SPIKE; PMID 16189514, 32296183]; H3C3 [HINT, HPRD, HuRI, IntAct, SPIKE; PMID 20167597, 29568061, 33961781, 34819355, 16189514, 25416956, 31515488, 32296183]; LUC7L2 [HPRD, SPIKE; PMID 16169070]

Intercellular roles and location: intracellular